Galactose metabolism in Acetobacter pomorum
Subsystem of Ankrah2021 - Genome scale metabolic model of Drosophila gut microbe Acetobacter pomorum (BioModels MODEL2002040003), a genome-scale metabolic model of Acetobacter pomorum. It holds 4 reactions and 4 genes.

- D-Glucose 1-phosphate + H+ + UTP => Diphosphate + UDP glucose in the cytoplasm. UTP-glucose-1-phosphate uridylyltransferase (irreversible) (EC 2.7.7.9), encoded by ApDm4_0702.
- UDP glucose <=> UDPgalactose in the cytoplasm. UDPglucose 4-epimerase (EC 5.1.3.2), encoded by ApDm4_2070 or ApDm4_0002.
- UDPgalactose => UDP-D-galacto-1,4-furanose in the cytoplasm. UDPgalactopyranose mutase (EC 5.4.99.9), encoded by ApDm4_0019.
- UDP-N-acetyl-D-glucosamine <=> UDP-N-acetyl-D-galactosamine in the cytoplasm. UDP N acetylglucosamine 4 epimerase (EC 5.1.3.2), encoded by ApDm4_2070 or ApDm4_0002.